Gene list: SHIN_CHLOROPHYLL_COL-0(R)/COL-0(D)_UP
Species: Arabidopsis thaliana
Database: PlantGSEA
Description: Up-regulated expressions of chlorophyll biosynthetic genes in Col-0(R)/Col-0(D) (Table S4 PubmedID:19380720)

PIF3 is a phytochrome-interacting basic helix¨Cloop¨Chelix transcription factor that negatively regulates light responses, including hypocotyl elongation, cotyledon opening, and hypocotyl negative gravitropism. However, the role of PIF3 in chlorophyll biosynthesis has not been clearly defined. Here, we show that PIF3 also negatively regulates chlorophyll biosynthesis by repressing biosynthetic genes in the dark. Consistent with the gene expression patterns, the etiolated pif3 mutant accumulated a higher amount of protochlorophyllide and was bleached severely when transferred into light. The photobleaching phenotype of pif3 could be suppressed by the gun5 mutation and mimicked by overexpression of GUN5. When 4 negative phytochrome-interacting protein genes (PIF1, PIF3, PIF4, and PIF5) were mutated, the resulting quadruple mutant seedlings displayed constitutive photomorphogenic phenotypes, including short hypocotyls, open cotyledons, and disrupted hypocotyl gravitropism in the dark. Microarray analysis further confirmed that the dark-grown quadruple mutant has a gene expression pattern similar to that of red light-grown WT. Together, our Data indicate that 4 phytochrome-interacting proteins are required for skotomorphogenesis and phytochromes activate photomorphogenesis by inhibiting these factors
Authors: Liming Lai and Xijin Ge
Collection: Literature

Genes (28):
- ALB1 (ALBINA 1)
- AT5G63290 (Radical SAM superfamily protein)
- CH1 (Pheophorbide a oxygenase family protein with Rieske 2Fe-2S domain-containing protein)
- CHLI2 (magnesium chelatase i2)
- CHLM (magnesium-protoporphyrin IX methyltransferase)
- CRD1 (dicarboxylate diiron protein, putative (Crd1))
- FC1 (ferrochelatase 1)
- FC2 (LAMMER-type protein kinase AFC2)
- G4 (UbiA prenyltransferase family protein)
- GSA1 (glutamate-1-semialdehyde-2,1-aminomutase)
- GSA2 (glutamate-1-semialdehyde 2,1-aminomutase 2)
- GUN5 (magnesium-chelatase subunit chlH, chloroplast, putative / Mg-protoporphyrin IX chelatase, putative (CHLH))
- HEMA1 (Glutamyl-tRNA reductase family protein)
- HEMA3 (Glutamyl-tRNA reductase family protein)
- HEMB1 (Aldolase superfamily protein)
- hemb2 (Aldolase superfamily protein)
- HEMC (hydroxymethylbilane synthase)
- HEME1 (Uroporphyrinogen decarboxylase)
- HEME2 (Uroporphyrinogen decarboxylase)
- HEMG2 (Flavin containing amine oxidoreductase family)
- HO2 (heme oxygenase 2)
- HO3 (heme oxygenase 3)
- HO4 (heme oxygenase 4)
- HY2 (phytochromobilin:ferredoxin oxidoreductase, chloroplast / phytochromobilin synthase (HY2))
- POR C (protochlorophyllide oxidoreductase C)
- PORB (protochlorophyllide oxidoreductase B)
- PPOX
- TED4 (Plant heme oxygenase (decyclizing) family protein)
